Reaction: (2E)-tetradecenoyl-CoA + H2O = (3R)-hydroxytetradecanoyl-CoA
Mass and charge balanced.

The same reaction in each source database:
- BiGG: H2O H2O + Trans-Tetradec-2-enoyl-CoA = (R)-3-hydroxytetradecanoyl-coa
- Rhea: (3R)-hydroxytetradecanoyl-CoA = (2E)-tetradecenoyl-CoA + H2O

Names: 3 hydroxyacyl Coa dehydratase 3R 3 hydroxytetradecanoyl CoA

Source identifiers: BiGG RECOAH6, Rhea 78643
MetaNetX MNXR162537
